Organism: Homo sapiens
Source: Zhong2015, functional category of intercellular communication

Members (98):
1. ABI3BP, AGER, ANOS1, ANTXR1, AXL, CD36, CD44, DSC1, DSC2, DSC3, DSG1, DSG2, DSG3, DSG4, FBLN5, FBLN7, FN1, FREM1, FREM2, FREM3, HSPG2, IBSP, ITGA1, ITGA10, ITGA11, ITGA2, ITGA2B, ITGA3, ITGA4, ITGA5, ITGA6, ITGA7, ITGA8, ITGA9, ITGAD, ITGAE, ITGAL, ITGAM, ITGAV, ITGAX, ITGB1, ITGB1BP1, ITGB2, ITGB3, ITGB3BP, ITGB4, ITGB5, ITGB6, ITGB7, ITGB8
2. ITGBL1, LAMA1, LAMA2, LAMA3, LAMA4, LAMA5, LAMB1, LAMB2, LAMB3, LAMB4, LAMC1, LAMC2, LAMC3, LPP, LYVE1, MFAP4, NCAN, NID2, OLFM4, PKP1, PKP2, PKP3, PKP4, PVR, REG3A, RELN, RPSA, SGCE, TEK, TGFBI, THBS1, THBS2, THBS3, THBS4, THY1, TINAG, TMEM8B, TNC, TNN, TNR, TNXB, TSC1, UMODL1, USH2A, VCAN, WNT1, WNT3A, ZYX

Category: matrix adhesion